# T-box(Ile) regulon

Organism: Corynebacterium jeikeium K411
Source: RegPrecise 3
Regulator type: RNA regulatory element
Size: 1 genes in 1 operons
Method: comparative genomics reconstruction; positions are relative to the first gene's start codon

Regulated operons:
- ileS. Element: AACACGCATCGATCC... at -269 (score 33). Genes: ileS (jk0760): Isoleucyl-tRNA synthetase (EC 6.1.1.5).

Biological process: Amino acid metabolism
Effector: Ile-tRNA
Regulator family: RF00230
Regulog: T-box(Ile) - Corynebacteriaceae
